# (4S)-4-hydroxy-5-phosphooxypentane-2,3-dione isomerase
EC 5.3.1.32
Class: Isomerases > Intramolecular oxidoreductases > Interconverting aldoses and ketoses, and related compounds
Systematic name: (2S)-2-hydroxy-3,4-dioxopentyl phosphate aldose-ketose-isomerase
Also called: lsrG (gene name); phospho-AI-2 isomerase; (4S)-4-hydroxy-5-phosphonooxypentane-2,3-dione aldose-ketose-isomerase; (4S)-4-hydroxy-5-phosphonooxypentane-2,3-dione isomerase; (4S)-4-hydroxy-5-phosphooxypentane-2,3-dione aldose-ketose-isomerase

## Reaction
(2S)-2-hydroxy-3,4-dioxopentyl phosphate = 3-hydroxy-2,4-dioxopentyl phosphate

## Reactions in KEGG
(4S)-4-Hydroxy-5-phosphooxypentane-2,3-dione <=> 3-Hydroxy-5-phosphooxypentane-2,4-dione (R10939)

## Substrates
(2S)-2-hydroxy-3,4-dioxopentyl phosphate

## Products
3-hydroxy-2,4-dioxopentyl phosphate

## Comment
The enzyme participates in a degradation pathway of the bacterial quorum-sensing autoinducer molecule AI-2.

## Orthologs
(4S)-4-hydroxy-5-phosphonooxypentane-2,3-dione isomerase (lsrG, K11530): E. coli lsrG

## History
EC 5.3.1.32 created 2015

## References
Xavier KB et al. Phosphorylation and processing of the quorum-sensing molecule autoinducer-2 in enteric bacteria. ACS Chem Biol 2:128-36 (2007) PMID:17274596
Marques JC et al. Processing the interspecies quorum-sensing signal autoinducer-2 (AI-2): characterization of phospho-(S)-4,5-dihydroxy-2,3-pentanedione isomerization by LsrG protein. J Biol Chem 286:18331-43 (2011) PMID:21454635
